LATE-NC aggravates GVD-mediated necroptosis in Alzheimer’s disease
LATE-NC aggravates GVD-mediated necroptosis in Alzheimer’s disease. Marta J. Koper, et al. Acta Neuropathol Commun. 2022;10:128. PMC9441100, F1

The necroptosis pathway and its presumed activation in AD. Necroptosis is a programmed form of cell death which starts with the activation of death receptors. RIPK1 is then recruited and self-phosphorylated []. The inhibition or activation of caspase-8 determines whether necroptosis or apoptosis takes place. If caspase-8 is inhibited, the necrosome complex is formed, which includes activated pRIPK1, pRIPK3 and pMLKL. This complex translocates to the cell membrane, resulting in membrane swelling and bursting mediated by pMLKL, the necroptosis executor []. This is followed by release of intracellular components, inflammatory response and ultimately neuronal death. Necroptosis activation has been previously linked to AD []. Here, the activated necrosome components pRIPK1, pRIPK3 and pMLKL accumulate in GVD granules presumably indicating an aberrant/delayed execution process of necroptosis in neurons with GVD []

Candidate Mus musculus genes, from OCR of the figure and alias matching: Ad, Ripk1, Tnf
